Causal activity model. Organism: Mus musculus.

1. activity of Hoxb3os [mutant phenotype: PMID 29716997]
   is causally upstream of or within respiratory electron transport chain [mutant phenotype: PMID 29716997]

2. activity of Hoxb3os [mutant phenotype: PMID 29716997]
   is causally upstream of or within protein phosphorylation [mutant phenotype: PMID 29716997]

3. activity of Hoxb3os [mutant phenotype: PMID 29716997]
   is causally upstream of or within TORC1 signaling [mutant phenotype: PMID 29716997]

Gene products: Hoxb3os

Model: Hoxb3os PMID:29716997